# The Rigid-Rod Scaffold Anion Channel (RR-AC) Family (TC 1.D.99)

Transporter Classification Database family. Class 1: Channels/Pores; subclass 1.D: Non-Ribosomally Synthesized Channels.

The Rigid-Rod Scaffold Anion Channel (RR-AC) Family Rigid-rod scafolds with tetrafluoroiodobenzyl side chains catalyze the transmembrane transport of Cl- (Vargas Jentzsch and Matile 2013). Halogen bonds are ideal for transporting anions across lipid bilayer membranes. Linear alignment of these compounds for anion hopping along transmembrane rigid-rod scaffolds gives excellent activities with a cooperativity coefficient of m = 3.37 (Vargas Jentzsch and Matile 2013). The 'hopping’' pathway for the anions resulted because they can bind reversibly using both anion–π interactions and also halogen bonds with the σ-holes of the iodine atoms (see Fig. 8 in Gale et al. 2017).